Pathway: L-homocysteine biosynthesis
Organism: Nitrosomonas europaea (strain ATCC 19718 / CIP 103999 / KCTC 2705 / NBRC 14298)

Class: Amino-acid biosynthesis

Sub-pathway: L-homocysteine from S-adenosyl-L-homocysteine
Step 1 of 1: Adenosylhomocysteinase, gene ahcY (NE0660), UniProt Q82WL1, EC 3.13.2.1
  S-adenosyl-L-homocysteine + H2O = L-homocysteine + adenosine [RHEA:21708]
  Cofactors: NAD(+)
  Location: Cytoplasm
  Function: May play a key role in the regulation of the intracellular concentration of adenosylhomocysteine.
  Evidence for the pathway: by sequence model
